Type: protein
Organism: Homo sapiens

Curated causal relations that act on it:
1. UBQLN2 (Ubiquilin-2) stabilizes [this protein] by binding.
  Evidence (PMID 25616961): Confirmation of binding of recombinant full-length hnRNPA1 and [this protein] proteins with ubiquilin-2 by GST-pull-down assays Additionally, our evidence that ubiquilin-2 is in- volved in stabilizing hnRNPA1 protein
2. PRKDC (DNA-dependent protein kinase catalytic subunit) up-regulates [this protein] by phosphorylation at Ser59 (AMEPGNGsLDLGGDS).
  Evidence (PMID 19351595; Homo sapiens): We identify [this protein] (hnrnp-u), also termed scaffold attachment factor a (saf-a), as a specific substrate for dna-pk. We show that hnrnp-u is phosphorylated at ser59 by dna-pk in vitro and in cells in response to dna double-strand breaks

Regulated entity: HNRNPU
Identifier: Q00839
Protein name: Heterogeneous nuclear ribonucleoprotein U